mir140 (ZFIN:ZDB-MIRNAG-081006-2)
GO-CAM causal activity model. Organism: Danio rerio.

Annotated activities:
- mir140 acts causally upstream of or within negative regulation of gene expression [direct assay: PMID 27130837]
- mir140 acts causally upstream of or within roof of mouth development [mutant phenotype: PMID 18264099]
- mir140 acts causally upstream of or within embryonic cranial skeleton morphogenesis [mutant phenotype: PMID 25941324]
- mir140 acts causally upstream of or within embryonic viscerocranium morphogenesis [genetic interaction: PMID 27130837]
Other statements:
- mir140 (located in cytoplasm) [direct assay: PMID 21288128]
- mir140 (located in nucleus) [direct assay: PMID 21288128]